Organism: Clostridium tetani (strain Massachusetts / E88)

Sub-pathway: D-glyceraldehyde 3-phosphate and glycerone phosphate from D-glucose
Step 2 of 4: Glucose-6-phosphate isomerase, gene pgi (CTC_02404), UniProt Q891H2, EC 5.3.1.9
  alpha-D-glucose 6-phosphate = beta-D-fructose 6-phosphate [RHEA:11816]
  Location: Cytoplasm
  Function: Catalyzes the reversible isomerization of glucose-6-phosphate to fructose-6-phosphate.
  Evidence for the pathway: by sequence model
Step 3 of 4: ATP-dependent 6-phosphofructokinase, gene pfkA (CTC_02490), UniProt Q890Z2, EC 2.7.1.11
  beta-D-fructose 6-phosphate + ATP = beta-D-fructose 1,6-bisphosphate + ADP + H(+) [RHEA:16109]
  Cofactors: Mg(2+)
  Regulation: Allosterically activated by ADP and other diphosphonucleosides, and allosterically inhibited by phosphoenolpyruvate.
  Location: Cytoplasm
  Function: Catalyzes the phosphorylation of D-fructose 6-phosphate to fructose 1,6-bisphosphate by ATP, the first committing step of glycolysis.
  Evidence for the pathway: by sequence model

Sub-pathway: D-glyceraldehyde 3-phosphate from glycerone phosphate
Step 1 of 1: Triosephosphate isomerase, gene tpiA (CTC_00380), UniProt Q898R2, EC 5.3.1.1
  D-glyceraldehyde 3-phosphate = dihydroxyacetone phosphate [RHEA:18585]
  Location: Cytoplasm
  Evidence for the pathway: by sequence model

Sub-pathway: pyruvate from D-glyceraldehyde 3-phosphate
Step 2 of 5: Phosphoglycerate kinase, gene pgk (CTC_00379), UniProt Q898R3, EC 2.7.2.3
  (2R)-3-phosphoglycerate + ATP = (2R)-3-phospho-glyceroyl phosphate + ADP [RHEA:14801]
  Location: Cytoplasm
  Evidence for the pathway: by sequence model
Step 3 of 5: 2,3-bisphosphoglycerate-independent phosphoglycerate mutase, gene gpmI (CTC_00381), UniProt Q898R1, EC 5.4.2.12
  (2R)-2-phosphoglycerate = (2R)-3-phosphoglycerate [RHEA:15901]
  Cofactors: Mn(2+)
  Function: Catalyzes the interconversion of 2-phosphoglycerate and 3-phosphoglycerate.
  Evidence for the pathway: by sequence model
Step 4 of 5: Enolase, gene eno (CTC_00382), UniProt Q898R0, EC 4.2.1.11
  (2R)-2-phosphoglycerate = phosphoenolpyruvate + H2O [RHEA:10164]
  Cofactors: Mg(2+)
  Location: Cytoplasm. Secreted. Cell surface
  Evidence for the pathway: by sequence model

Pathway: glycolysis (carbohydrate degradation) in Clostridium tetani (strain Massachusetts / E88).
